MNXR120084: reaction in the MetaNetX namespace

Reaction: a [TusA]-L-cysteine (MNXM147415) + a [DsrE protein] persulfide (MNXM147933) = a [DsrE protein]-L-cysteine (MNXM147934) + a [TusA sulfur-carrier protein]-S-sulfanyl-L-cysteine (MNXM147964)
Mass and charge balanced.
Compounds:
- a [TusA]-L-cysteine (MNXM147415; metacycM:TusA-L-cysteine), C3H5NOS*2, charge 0, SMILES [*]N[C@@H](CS)C([*])=O
- a [DsrE protein] persulfide (MNXM147933; metacycM:DsrE-Persulfides), C3H5NOS2*2, charge 0, SMILES [*]N[C@@H](CSS)C([*])=O
- a [DsrE protein]-L-cysteine (MNXM147934; metacycM:DsrE-L-Cysteine), C3H5NOS*2, charge 0, SMILES [*]N[C@@H](CS)C([*])=O
- a [TusA sulfur-carrier protein]-S-sulfanyl-L-cysteine (MNXM147964; metacycM:TusA-Persulfides), C3H5NOS2*2, charge 0, SMILES [*]N[C@@H](CSS)C([*])=O
EC numbers: 2.8.1

The same reaction in each source database:
- MetaCyc RXN-16435: a [TusA sulfur-carrier protein]-S-sulfanyl-L-cysteine + a [DsrE protein]-L-cysteine => a [DsrE protein] persulfide + a [TusA]-L-cysteine
